Clec10a (MGI:MGI:96975)
Organism: Mus musculus
Type: Gene Ontology causal activity model

Annotated activities:
- Clec10a acts causally upstream of or within connective tissue replacement involved in inflammatory response wound healing [mutant phenotype: PMID 15784728]